# P2X purinoceptor 5
KEGG ortholog K05219
Symbol: P2RX5

Pathways
  Calcium signaling pathway (map04020)
  Neuroactive ligand-receptor interaction (map04080)
  Neuroactive ligand signaling (map04082)

Functional classification
  KEGG Orthology (KO) > Brite Hierarchies > Protein families: signaling and cellular processes > Ion channels
  Ion channels > Ligand-gated channels > ATP-gated cation channel (P2X)

Genes in model organisms
  Homo sapiens (human): P2RX5
  Mus musculus (house mouse): P2rx5
  Rattus norvegicus (rat): P2rx5
  Danio rerio (zebrafish): p2rx5, p2rx8

Cross-references
  GO: 0001614 0004931
  TC: 1.A.7.1

References
  Le KT et al. Primary structure and expression of a naturally truncated human P2X ATP receptor subunit from brain and immune system. FEBS Lett 418:195-9 (1997) PMID:9414125
